EC 4.2.3.B32: 13-epi-manool synthase (BRENDA)
Reaction: (+)-copalyl diphosphate + H2O = 13-epi-manool + diphosphate
Class: Lyases > Carbon-oxygen lyases > Acting on phosphates
Synonyms: Rv3378c

Hoshino, T.; Nakano, C.; Ootsuka, T.; Shinohara, Y.; Hara, T. Substrate specificity of Rv3378c, an enzyme from Mycobacterium tuberculosis, and the inhibitory activity of the bicyclic diterpenoids against macrophage phagocytosis (2011), Org. Biomol. Chem., 9, 2156-2165.
Organisms: Mycobacterium tuberculosis, Mycobacterium tuberculosis H37Rv
Protein: Rv3378c (P9WJ61) (putative) [Mycobacterium tuberculosis, Mycobacterium tuberculosis H37Rv]
Reaction and mechanism: (+)-copalyl diphosphate + H2O = 13-epi-manool + diphosphate (products of Mycobacterium tuberculosis gene product Rv3378c are 40% (+)-copalool, 12% manool, 15% 13-epi-manool. Enzyme catalyzes the removal reaction of the diphosphate moiety, followed by addition of water to the generated cation) [Mycobacterium tuberculosis]
Substrates and products: (+)-copalyl diphosphate + H2O -> 13-epi-manool + diphosphate (product: products of Mycobacterium tuberculosis gene product Rv3378c are 40% (+)-copalool, 12% manool, 15% 13-epi-manool) [Mycobacterium tuberculosis, Mycobacterium tuberculosis H37Rv]
Metals and ions: Mg2+ (essentially required) [Mycobacterium tuberculosis]
pH optimum: 7 [Mycobacterium tuberculosis]
pH range: 5.5-9 [Mycobacterium tuberculosis]
Temperature optimum: 45 °C [Mycobacterium tuberculosis]
Cloning: expression in Escherichia coli [Mycobacterium tuberculosis]
Names used: Rv3378c [Mycobacterium tuberculosis]